SufR regulon
Cyanothece sp. PCC 7425, RegPrecise 3

Biological process: Iron-sulfur cluster biogenesis
Effector: Iron-sulfur cluster redox state
Regulator family: [Other]
Regulator locus tag: Cyan7425_3451
Regulog: SufR - Cyanobacteria
Regulator type: Transcription factor
Regulation mode: repressor
Size: 10 genes in 2 operons
Method: comparative genomics reconstruction; positions are relative to the first gene's start codon

Regulated operons:
Operon sufR
  Sites: TTAAACAACTCAGGCGTTGCTTAA at -113 (score 5.5); TTTAGCAACACATCAGTTGTCTAA at -74 (score 5.8)
  sufR (Cyan7425_3451): Iron-sulfur cluster biogenesis regulator SufR in Cyanobacteria
Operon sufB-Cyan7425_3449-Cyan7425_3448-Cyan7425_3447-Cyan7425_3446-Cyan7425_3445-sufC-sufD-sufS
  Sites: TTAGACAACTGATGTGTTGCTAAA at -106 (score 5); TTAAGCAACGCCTGAGTTGTTTAA at -67 (score 5.3)
  sufB (Cyan7425_3450): Iron-sulfur assembly protein
  Cyan7425_3449: Hypothetical protein
  Cyan7425_3448: Hypothetical protein
  Cyan7425_3447: Hypothetical protein
  Cyan7425_3446: Predicted oxoglutarate/iron-dependent oxygenase
  Cyan7425_3445: Conserved hypothetical protein
  sufC (Cyan7425_3444): Iron-sulfur assembly ATPase
  sufD (Cyan7425_3443): Iron-sulfur assembly protein
  sufS (Cyan7425_3442): Cysteine desulfurase (EC 2.8.1.7)
